undecan-1-ol + NADP(+) = undecanal + NADPH + H(+)
Rhea reaction RHEA:58408

Left side:
- undecan-1-ol: CHEBI:87499; formula C11H24O, charge 0; SMILES CCCCCCCCCCCO
- NADP(+) [NADP(3−)]: CHEBI:58349; formula C21H25N7O17P3, charge -3; SMILES NC(=O)c1ccc[n+]([C@@H]2O[C@H](COP(=O)([O-])OP(=O)([O-])OC[C@H]3O[C@@H](n4cnc5c(N)ncnc54)[C@H](OP(=O)([O-])[O-])[C@@H]3O)[C@@H](O)[C@H]2O)c1
Right side:
- undecanal: CHEBI:46202; formula C11H22O, charge 0; SMILES CCCCCCCCCCC=O
- NADPH [NADPH(4−)]: CHEBI:57783; formula C21H26N7O17P3, charge -4; SMILES NC(=O)C1=CN([C@@H]2O[C@H](COP(=O)([O-])OP(=O)([O-])OC[C@H]3O[C@@H](n4cnc5c(N)ncnc54)[C@H](OP(=O)([O-])[O-])[C@@H]3O)[C@@H](O)[C@H]2O)C=CC1
- H(+) [hydron]: CHEBI:15378; formula H, charge 1; SMILES [H+]
Reaction SMILES (left to right): CCCCCCCCCCCO.NC(=O)C1=CC=C[N+]([C@@H]2O[C@H](COP(=O)([O-])OP(=O)([O-])OC[C@H]3O[C@@H](N4C=NC5=C4N=CN=C5N)[C@H](OP(=O)([O-])[O-])[C@@H]3O)[C@@H](O)[C@H]2O)=C1>>[H]C(=O)CCCCCCCCCC.NC(=O)C1=CN([C@@H]2O[C@H](COP(=O)([O-])OP(=O)([O-])OC[C@H]3O[C@@H](N4C=NC5=C4N=CN=C5N)[C@H](OP(=O)([O-])[O-])[C@@H]3O)[C@@H](O)[C@H]2O)C=CC1.[H+]
Status: approved, chemically balanced.
Gene Ontology function: GO:0008106 alcohol dehydrogenase (NADP+) activity
Specific form of: a medium-chain primary fatty alcohol + NADP(+) = a medium-chain fatty aldehyde + NADPH + H(+) (RHEA:58364)

Enzymes curated in Swiss-Prot (1 proteins, 1 organisms):
- Homo sapiens (Human): AKR1B10, Aldo-keto reductase family 1 member B10 (O60218; physiological direction right-to-left; experimental; PMID:36966166)

Literature: PMID:12807874
